lanosterol biosynthesis

Organism: Mus musculus
Source: MouseCyc (gene list; steps from MetaCyc)

Reactions in order:
1. (3S)-2,3-epoxy-2,3-dihydrosqualene => lanosterol (EC 5.4.99.7; LANOSTEROL-SYNTHASE-RXN)

Genes (1): Lss

Identifier: PWY-6132
Pathway class: Sterol Biosynthesis
Part of: superpathway of ergosterol biosynthesis I; cholesterol biosynthesis I
Linked pathways: (3S)-2,3-epoxy-2,3-dihydrosqualene -> epoxysqualene biosynthesis; lanosterol -> zymosterol biosynthesis
Expected taxonomic range: Planctomycetales; Cyanobacteriota; Bacteroidetes; Opisthokonta; Pseudomonadota; Planctomycetes
References: PMID 12519197, 12120044, 17928701, 14660793, 10802170, 16351060

Summary (from the reference record of this pathway):
Sterols are ubiquitous components of eukaryotes that play a key role in controlling fluidity and flexibility of their cell membranes. lanosterol is a tetracyclic triterpenoid, which is the compound from which all sterols are derived.

Lanosterol is found in vertebrates and fungi, where it is an intermediate in the synthesis of cholesterol and ergosterol, respectively. In addition, lanosterol has been found in several prokaryotes, including the Myxococcales species Stigmatella aurantiaca [PMID 12519197] and Nannocystis exedens [Kohl83], Gemmata obscuriglobus [PMID 14660793], and Methylosphaera hansonii [PMID 10802170].

The enzyme that catalyzes the conversion of (3S)-2,3-epoxy-2,3-dihydrosqualene to lanosterol is lanosterol synthase, also known as 2,3-oxidosqualene-lanosterol cyclase. The polycyclization cascade of (3S)-2,3-epoxy-2,3-dihydrosqualene is one of the most complicated biochemical reactions catalyzed by a single protein. It leads to the formation of new carbon-carbon bonds with accurate regio- and stereochemical specificities [PMID 12120044, 16351060].

A prokaryotic enzyme has recently been cloned from Methylococcus capsulatus and expressed in Escherichia coli, confirming activity [PMID 17928701]. The enzymatic reaction proceeded in a regio- and stereospecific fashion identical to those from eukaryotic species, implying that the bacterial gene may have been acquired from ancient eukaryotes (along with the gene encoding squalene monooxygenase) through lateral gene transfer [PMID 17928701].
